IMP biosynthesis via de novo pathway in Escherichia coli (strain K12 / MC4100 / BW2952)

Class: Purine metabolism

Sub-pathway: 5-amino-1-(5-phospho-D-ribosyl)imidazole-4-carboxamide from 5-amino-1-(5-phospho-D-ribosyl)imidazole-4-carboxylate
Step 1 of 2: Phosphoribosylaminoimidazole-succinocarboxamide synthase, gene purC (BWG_2240), UniProt C4ZX51, EC 6.3.2.6
  5-amino-1-(5-phospho-D-ribosyl)imidazole-4-carboxylate + L-aspartate + ATP = (2S)-2-[5-amino-1-(5-phospho-beta-D-ribosyl)imidazole-4-carboxamido]succinate + ADP + phosphate + 2 H(+) [RHEA:22628]
  Evidence for the pathway: by sequence model

Sub-pathway: 5-formamido-1-(5-phospho-D-ribosyl)imidazole-4-carboxamide from 5-amino-1-(5-phospho-D-ribosyl)imidazole-4-carboxamide (10-formyl THF route)
Step 1 of 1: Bifunctional purine biosynthesis protein PurH, gene purH (BWG_3666), UniProt C5A0U7, EC 2.1.2.3, 3.5.4.10
  (6R)-10-formyltetrahydrofolate + 5-amino-1-(5-phospho-beta-D-ribosyl)imidazole-4-carboxamide = 5-formamido-1-(5-phospho-D-ribosyl)imidazole-4-carboxamide + (6S)-5,6,7,8-tetrahydrofolate [RHEA:22192]
  IMP + H2O = 5-formamido-1-(5-phospho-D-ribosyl)imidazole-4-carboxamide [RHEA:18445]
  Evidence for the pathway: by sequence model

Sub-pathway: IMP from 5-formamido-1-(5-phospho-D-ribosyl)imidazole-4-carboxamide
Step 1 of 1: Bifunctional purine biosynthesis protein PurH, gene purH (BWG_3666), UniProt C5A0U7, EC 2.1.2.3, 3.5.4.10
  (6R)-10-formyltetrahydrofolate + 5-amino-1-(5-phospho-beta-D-ribosyl)imidazole-4-carboxamide = 5-formamido-1-(5-phospho-D-ribosyl)imidazole-4-carboxamide + (6S)-5,6,7,8-tetrahydrofolate [RHEA:22192]
  IMP + H2O = 5-formamido-1-(5-phospho-D-ribosyl)imidazole-4-carboxamide [RHEA:18445]
  Evidence for the pathway: by sequence model

Sub-pathway: N(2)-formyl-N(1)-(5-phospho-D-ribosyl)glycinamide from N(1)-(5-phospho-D-ribosyl)glycinamide (formate route)
Step 1 of 1: Formate-dependent phosphoribosylglycinamide formyltransferase, gene purT (BWG_1663), UniProt C4ZZK6, EC 6.3.1.21
  N(1)-(5-phospho-beta-D-ribosyl)glycinamide + formate + ATP => N(2)-formyl-N(1)-(5-phospho-beta-D-ribosyl)glycinamide + ADP + phosphate + H(+) [RHEA:24829]
  Evidence for the pathway: by sequence model

Sub-pathway: 5-amino-1-(5-phospho-D-ribosyl)imidazole from N(2)-formyl-N(1)-(5-phospho-D-ribosyl)glycinamide
Step 2 of 2: Phosphoribosylformylglycinamidine cyclo-ligase, gene purM (BWG_2263), UniProt C4ZX74, EC 6.3.3.1
  2-formamido-N(1)-(5-O-phospho-beta-D-ribosyl)acetamidine + ATP = 5-amino-1-(5-phospho-beta-D-ribosyl)imidazole + ADP + phosphate + H(+) [RHEA:23032]
  Location: Cytoplasm
  Evidence for the pathway: by sequence model
